iSF_1195: Transport, Inner Membrane (part 1 of 2)
Organism: Shigella flexneri 2a str. 301
302 reactions and 203 genes.

1. 2-Acyl-sn-glycero-3-phosphatidate (n-C12:0) transporter via facilitated diffusion (periplasm)
   2-dodecanoyl-sn-glycerol 3-phosphate [periplasm] → 2-dodecanoyl-sn-glycerol 3-phosphate [cytosol]
   Genes: ygeD [SF2845]

2. 2-Acyl-sn-glycero-3-phosphatidate (n-C14:0) transporter via facilitated diffusion (periplasm)
   2-tetradecanoyl-sn-glycerol 3-phosphate [periplasm] → 2-tetradecanoyl-sn-glycerol 3-phosphate [cytosol]
   Genes: ygeD [SF2845]

3. 2-Acyl-sn-glycero-3-phosphatidate (n-C14:1) transporter via facilitated diffusion (periplasm)
   2-tetradec-7-enoyl-sn-glycerol 3-phosphate [periplasm] → 2-tetradec-7-enoyl-sn-glycerol 3-phosphate [cytosol]
   Genes: ygeD [SF2845]

4. 2-Acyl-sn-glycero-3-phosphatidate (n-C16:0) transporter via facilitated diffusion (periplasm)
   2-hexadecanoyl-sn-glycerol 3-phosphate [periplasm] → 2-hexadecanoyl-sn-glycerol 3-phosphate [cytosol]
   Genes: ygeD [SF2845]

5. 2-Acyl-sn-glycero-3-phosphatidate (n-C16:1) transporter via facilitated diffusion (periplasm)
   2-hexadec-9-enoyl-sn-glycerol 3-phosphate [periplasm] → 2-hexadec-9-enoyl-sn-glycerol 3-phosphate [cytosol]
   Genes: ygeD [SF2845]

6. 2-Acyl-sn-glycero-3-phosphatidate (n-C18:0) transporter via facilitated diffusion (periplasm)
   2-octadecanoyl-sn-glycerol 3-phosphate [periplasm] → 2-octadecanoyl-sn-glycerol 3-phosphate [cytosol]
   Genes: ygeD [SF2845]

7. 2-Acyl-sn-glycero-3-phosphatidate (n-C18:1) transporter via facilitated diffusion (periplasm)
   2-octadec-11-enoyl-sn-glycerol 3-phosphate [periplasm] → 2-octadec-11-enoyl-sn-glycerol 3-phosphate [cytosol]
   Genes: ygeD [SF2845]

8. 2-Acyl-sn-glycero-3-phosphoethanolamine (n-C12:0) transporter via facilitated diffusion (periplasm)
   2-Acyl-sn-glycero-3-phosphoethanolamine (n-C12:0) [periplasm] → 2-Acyl-sn-glycero-3-phosphoethanolamine (n-C12:0) [cytosol]
   Genes: ygeD [SF2845]

9. 1,2 diacylglycerol transport via flipping (periplasm to cytoplasm, n-C12:0)
   1,2-Diacyl-sn-glycerol (didodecanoyl, n-C12:0) [periplasm] → 1,2-Diacyl-sn-glycerol (didodecanoyl, n-C12:0) [cytosol]

10. 2-Acyl-sn-glycero-3-phosphoethanolamine (n-C14:0) transporter via facilitated diffusion (periplasm)
   2-Acyl-sn-glycero-3-phosphoethanolamine (n-C14:0) [periplasm] → 2-Acyl-sn-glycero-3-phosphoethanolamine (n-C14:0) [cytosol]
   Genes: ygeD [SF2845]

11. 2-Acyl-sn-glycero-3-phosphoethanolamine (n-C14:1) transporter via facilitated diffusion (periplasm)
   2-Acyl-sn-glycero-3-phosphoethanolamine (n-C14:1) [periplasm] → 2-Acyl-sn-glycero-3-phosphoethanolamine (n-C14:1) [cytosol]
   Genes: ygeD [SF2845]

12. 1,2 diacylglycerol transport via flipping (periplasm to cytoplasm, n-C14:0)
   1,2-Diacyl-sn-glycerol (ditetradecanoyl, n-C14:0) [periplasm] → 1,2-Diacyl-sn-glycerol (ditetradecanoyl, n-C14:0) [cytosol]

13. 1,2 diacylglycerol transport via flipping (periplasm to cytoplasm, n-C14:1)
   1,2-Diacyl-sn-glycerol (ditetradec-7-enoyl, n-C14:1) [periplasm] → 1,2-Diacyl-sn-glycerol (ditetradec-7-enoyl, n-C14:1) [cytosol]

14. 1,2 diacylglycerol transport via flipping (periplasm to cytoplasm, n-C16:0)
   1,2-Diacyl-sn-glycerol (dihexadecanoyl, n-C16:0) [periplasm] → 1,2-Diacyl-sn-glycerol (dihexadecanoyl, n-C16:0) [cytosol]

15. 1,2 diacylglycerol transport via flipping (periplasm to cytoplasm, n-C16:1)
   1,2-Diacyl-sn-glycerol (dihexadec-9-enoyl, n-C16:1) [periplasm] → 1,2-Diacyl-sn-glycerol (dihexadec-9-enoyl, n-C16:1) [cytosol]

16. 1,2 diacylglycerol transport via flipping (periplasm to cytoplasm, n-C18:0)
   1,2-Diacyl-sn-glycerol (dioctadecanoyl, n-C18:0) [periplasm] → 1,2-Diacyl-sn-glycerol (dioctadecanoyl, n-C18:0) [cytosol]

17. 1,2 diacylglycerol transport via flipping (periplasm to cytoplasm, n-C18:1)
   1,2-Diacyl-sn-glycerol (dioctadec-11-enoyl, n-C18:1) [periplasm] → 1,2-Diacyl-sn-glycerol (dioctadec-11-enoyl, n-C18:1) [cytosol]

18. (R)-Propane-1,2-diol facilitated transport (periplasm)
   (R)-Propane-1,2-diol [periplasm] ⇌ (R)-Propane-1,2-diol [cytosol]

19. (S)-Propane-1,2-diol facilitated transport (periplasm)
   (S)-Propane-1,2-diol [periplasm] ⇌ (S)-Propane-1,2-diol [cytosol]

20. 1,4-alpha-D-glucan transport via ABC system (periplasm)
   1,4-alpha-D-glucan [periplasm] + ATP [cytosol] + H2O [cytosol] → 1,4-alpha-D-glucan [cytosol] + ADP [cytosol] + H+ [cytosol] + Phosphate [cytosol]
   Genes: malE [SF4171] and malF [SF4172] and malG [SF4173] and malK [SF4170]

21. 2-Acyl-sn-glycero-3-phosphoethanolamine (n-C16:0) transporter via facilitated diffusion (periplasm)
   2-Acyl-sn-glycero-3-phosphoethanolamine (n-C16:0) [periplasm] → 2-Acyl-sn-glycero-3-phosphoethanolamine (n-C16:0) [cytosol]
   Genes: ygeD [SF2845]

22. 2-Acyl-sn-glycero-3-phosphoethanolamine (n-C16:1) transporter via facilitated diffusion (periplasm)
   2-Acyl-sn-glycero-3-phosphoethanolamine (n-C16:1) [periplasm] → 2-Acyl-sn-glycero-3-phosphoethanolamine (n-C16:1) [cytosol]
   Genes: ygeD [SF2845]

23. 2-Acyl-sn-glycero-3-phosphoethanolamine (n-C18:0) transporter via facilitated diffusion (periplasm)
   2-Acyl-sn-glycero-3-phosphoethanolamine (n-C18:0) [periplasm] → 2-Acyl-sn-glycero-3-phosphoethanolamine (n-C18:0) [cytosol]
   Genes: ygeD [SF2845]

24. 2,3-diaminopropionate transport in via proton symport
   2,3-diaminopropionate [periplasm] + H+ [periplasm] → 2,3-diaminopropionate [cytosol] + H+ [cytosol]

25. 2-Acyl-sn-glycero-3-phosphoethanolamine (n-C18:1) transporter via facilitated diffusion (periplasm)
   2-Acyl-sn-glycero-3-phosphoethanolamine (n-C18:1) [periplasm] → 2-Acyl-sn-glycero-3-phosphoethanolamine (n-C18:1) [cytosol]
   Genes: ygeD [SF2845]

26. 2-Acyl-sn-glycero-3-phosphoglycerol (n-C12:0) transporter via facilitated diffusion (periplasm)
   2-Acyl-sn-glycero-3-phosphoglycerol (n-C12:0) [periplasm] → 2-Acyl-sn-glycero-3-phosphoglycerol (n-C12:0) [cytosol]
   Genes: ygeD [SF2845]

27. 2-Acyl-sn-glycero-3-phosphoglycerol (n-C14:0) transporter via facilitated diffusion (periplasm)
   2-Acyl-sn-glycero-3-phosphoglycerol (n-C14:0) [periplasm] → 2-Acyl-sn-glycero-3-phosphoglycerol (n-C14:0) [cytosol]
   Genes: ygeD [SF2845]

28. 2-Acyl-sn-glycero-3-phosphoglycerol (n-C14:1) transporter via facilitated diffusion (periplasm)
   2-Acyl-sn-glycero-3-phosphoglycerol (n-C14:1) [periplasm] → 2-Acyl-sn-glycero-3-phosphoglycerol (n-C14:1) [cytosol]
   Genes: ygeD [SF2845]

29. 2-Acyl-sn-glycero-3-phosphoglycerol (n-C16:0) transporter via facilitated diffusion (periplasm)
   2-Acyl-sn-glycero-3-phosphoglycerol (n-C16:0) [periplasm] → 2-Acyl-sn-glycero-3-phosphoglycerol (n-C16:0) [cytosol]
   Genes: ygeD [SF2845]

30. 2-Acyl-sn-glycero-3-phosphoglycerol (n-C16:1) transporter via facilitated diffusion (periplasm)
   2-Acyl-sn-glycero-3-phosphoglycerol (n-C16:1) [periplasm] → 2-Acyl-sn-glycero-3-phosphoglycerol (n-C16:1) [cytosol]
   Genes: ygeD [SF2845]

31. 2-Acyl-sn-glycero-3-phosphoglycerol (n-C18:0) transporter via facilitated diffusion (periplasm)
   2-Acyl-sn-glycero-3-phosphoglycerol (n-C18:0) [periplasm] → 2-Acyl-sn-glycero-3-phosphoglycerol (n-C18:0) [cytosol]
   Genes: ygeD [SF2845]

32. 2-Acyl-sn-glycero-3-phosphoglycerol (n-C18:1) transporter via facilitated diffusion (periplasm)
   2-Acyl-sn-glycero-3-phosphoglycerol (n-C18:1) [periplasm] → 2-Acyl-sn-glycero-3-phosphoglycerol (n-C18:1) [cytosol]
   Genes: ygeD [SF2845]

33. 5-Methylthio-D-ribose transport via proton symport (periplasm)
   5-Methylthio-D-ribose [cytosol] + H+ [cytosol] → 5-Methylthio-D-ribose [periplasm] + H+ [periplasm]

34. 3-hydroxypropionate transport via proton symport (periplasm)
   3-Hydroxypropanoate [cytosol] + H+ [cytosol] → 3-Hydroxypropanoate [periplasm] + H+ [periplasm]

35. Acetaldehyde reversible transport (periplasm)
   Acetaldehyde [periplasm] ⇌ Acetaldehyde [cytosol]
   Genes: none (spontaneous)

36. N-Acetyl-D-glucosamine transport via PEP:Pyr PTS  (periplasm)
   N-Acetyl-D-glucosamine [periplasm] + Phosphoenolpyruvate [cytosol] → N-Acetyl-D-glucosamine 6-phosphate [cytosol] + Pyruvate [cytosol]
   Genes: (crr [SF2472] and ptsG [SF1105] and ptsH [SF2470] and ptsI [SF2471]) or (nagE [SF0614] and ptsH [SF2470] and ptsI [SF2471])

37. Pyruvate reversible transport via proton symport (periplasm)
   H+ [periplasm] + Pyruvate [periplasm] ⇌ H+ [cytosol] + Pyruvate [cytosol]

38. N-acetyl-D-mannosamine transport via PTS  (periplasm)
   N-Acetyl-D-mannosamine [periplasm] + Phosphoenolpyruvate [cytosol] → N-Acetyl-D-mannosamine 6-phosphate [cytosol] + Pyruvate [cytosol]
   Genes: manX [SF1411] and manY [SF1410] and manZ [SF1409] and ptsH [SF2470] and ptsI [SF2471]

39. Adenine transport via proton symport (reversible) (periplasm)
   Adenine [periplasm] + H+ [periplasm] ⇌ Adenine [cytosol] + H+ [cytosol]
   Genes: yicE [SF3694] or yieG [SF3746]

40. N-acetylmuramate transport via PEP:Pyr PTS (periplasm)
   N-Acetylmuramate [periplasm] + Phosphoenolpyruvate [cytosol] → N-acetylmuramate 6-phosphate [cytosol] + Pyruvate [cytosol]
   Genes: crr [SF2472] and murP [SF2483] and ptsH [SF2470] and ptsI [SF2471]

41. N-acetylneuraminate proton symport (periplasm)
   N-Acetylneuraminate [periplasm] + H+ [periplasm] → N-Acetylneuraminate [cytosol] + H+ [cytosol]
   Genes: nanT [SF3260]

42. Adenosine transport in via proton symport (periplasm)
   Adenosine [periplasm] + H+ [periplasm] → Adenosine [cytosol] + H+ [cytosol]
   Genes: nupG [SF2961] or nupC [SF2458]

43. Adenosylcobalamin transport via ABC system (periplasm)
   Adenosylcobalamin [periplasm] + ATP [cytosol] + H2O [cytosol] → Adenosylcobalamin [cytosol] + ADP [cytosol] + H+ [cytosol] + Phosphate [cytosol]
   Genes: btuC [SF1520] and btuD [SF1522] and yadT [SF0150]

44. O-Acetyl-L-serine export via facilitated transport
   O-Acetyl-L-serine [cytosol] → O-Acetyl-L-serine [periplasm]
   Genes: yfiK [SF2640] or ydeD [SF1561]

45. Acetate reversible transport via proton symport (periplasm)
   Acetate [periplasm] + H+ [periplasm] ⇌ Acetate [cytosol] + H+ [cytosol]

46. Na+/Acetate symport (periplasm)
   Acetate [periplasm] + Sodium [periplasm] → Acetate [cytosol] + Sodium [cytosol]
   Genes: actP [SF4127]

47. L-alanine transport via ABC system (periplasm)
   L-Alanine [periplasm] + ATP [cytosol] + H2O [cytosol] → ADP [cytosol] + L-Alanine [cytosol] + H+ [cytosol] + Phosphate [cytosol]
   Genes: livF [SF3472] and livG [SF3473] and livH [SF3475] and livJ [SF3478] and livM [SF3474]

48. L-alanine transport in via proton symport (periplasm)
   L-Alanine [periplasm] + H+ [periplasm] ⇌ L-Alanine [cytosol] + H+ [cytosol]

49. L-alanine transport in via proton symport (periplasm)
   L-Alanine [periplasm] + H+ [periplasm] → L-Alanine [cytosol] + H+ [cytosol]
   Genes: cycA [SF4278]

50. 2-oxoglutarate reversible transport via symport (periplasm)
   2-Oxoglutarate [periplasm] + H+ [periplasm] ⇌ 2-Oxoglutarate [cytosol] + H+ [cytosol]
   Genes: kgtP [SF2649]

51. D-alanyl-D-alanine (DalaDala) transport via ABC system (periplasm)
   D-Alanyl-D-alanine [periplasm] + ATP [cytosol] + H2O [cytosol] → ADP [cytosol] + D-Alanyl-D-alanine [cytosol] + H+ [cytosol] + Phosphate [cytosol]
   Genes: dppA [SF3579] and dppB [SF3578] and dppC [SF3577] and dppD [SF3576] and dppF [SF3575]

52. Arbutin transport via PEP:Pyr PTS (periplasm)
   Arbutin [periplasm] + Phosphoenolpyruvate [cytosol] → Arbutin 6-phosphate [cytosol] + Pyruvate [cytosol]
   Genes: bglF [SF3733] and ptsH [SF2470] and ptsI [SF2471]

53. L-ascorbate transport via PEP:Pyr PTS (periplasm)
   L-Ascorbate [periplasm] + Phosphoenolpyruvate [cytosol] → L-ascorbate-6-phosphate [cytosol] + Pyruvate [cytosol]
   Genes: ptsH [SF2470] and ptsI [SF2471] and ptxA [SF4350] and sgaB [SF4349] and sgaT [SF4348]

54. L-asparagine transport via ABC system (periplasm)
   L-Asparagine [periplasm] + ATP [cytosol] + H2O [cytosol] → ADP [cytosol] + L-Asparagine [cytosol] + H+ [cytosol] + Phosphate [cytosol]

55. Arsenite efflux via ATP hydrolysis (periplasm), EC 3.6.3.16
   Arsenite [cytosol] + ATP [cytosol] + H2O [cytosol] → ADP [cytosol] + Arsenite [periplasm] + H+ [cytosol] + Phosphate [cytosol]
   Genes: arsB [SF3535]

56. Aerobactin transport via ABC system (periplasm)
   Aerobactin [periplasm] + ATP [cytosol] + H2O [cytosol] → ADP [cytosol] + Aerobactin [cytosol] + H+ [cytosol] + Phosphate [cytosol]
   Genes: fhuB [SF0145] and fhuC [SF0143] and fhuD [SF0144]

57. Butanesulfonate transport via ABC system (periplasm)
   ATP [cytosol] + Butanesulfonate [periplasm] + H2O [cytosol] → ADP [cytosol] + Butanesulfonate [cytosol] + H+ [cytosol] + Phosphate [cytosol]
   Genes: (ycbO [SF0935] and ssuB [SF0930] and ssuC) or (tauA [SF0253] and tauB [SF0252] and tauC [SF0251])

58. L-aspartate transport via ABC system (periplasm), EC 3.6.3.21
   L-Aspartate [periplasm] + ATP [cytosol] + H2O [cytosol] → ADP [cytosol] + L-Aspartate [cytosol] + H+ [cytosol] + Phosphate [cytosol]
   Genes: ybeJ [SF0626] and gltJ [SF0627] and gltK [SF0628] and gltL [SF0629]

59. L-aspartate transport in via proton symport (periplasm)
   L-Aspartate [periplasm] + H+ [periplasm] ⇌ L-Aspartate [cytosol] + H+ [cytosol]

60. Aspartate transport via proton symport (2 H) (periplasm)
   L-Aspartate [periplasm] + 2 H+ [periplasm] → L-Aspartate [cytosol] + 2 H+ [cytosol]
   Genes: dctA [SF3560]

61. L-asparate transport via proton symport (3 H) (periplasm)
   L-Aspartate [periplasm] + 3 H+ [periplasm] → L-Aspartate [cytosol] + 3 H+ [cytosol]
   Genes: dcuA [SF4292] or dcuB [SF4100]

62. L-aspartate transport in via proton symport (periplasm)
   L-Aspartate [periplasm] + H+ [periplasm] → L-Aspartate [cytosol] + H+ [cytosol]
   Genes: gltP [SF4137]

63. Cobinamide transport via ABC system (uptake, periplasm), EC 3.6.3.33
   ATP [cytosol] + Cobinamide [periplasm] + H2O [cytosol] → ADP [cytosol] + Cobinamide [cytosol] + H+ [cytosol] + Phosphate [cytosol]
   Genes: btuC [SF1520] and btuD [SF1522] and yadT [SF0150]

64. Beta-alanine transport in via proton symport (periplasm)
   Beta-Alanine [periplasm] + H+ [periplasm] → Beta-Alanine [cytosol] + H+ [cytosol]
   Genes: cycA [SF4278]

65. Cob(1)alamin transport via ABC system (periplasm), EC 3.6.3.33
   ATP [cytosol] + Cob(I)alamin [periplasm] + H2O [cytosol] → ADP [cytosol] + Cob(I)alamin [cytosol] + H+ [cytosol] + Phosphate [cytosol]
   Genes: btuC [SF1520] and btuD [SF1522] and yadT [SF0150]

66. Biotin transport via proton symport (periplasm)
   Biotin [periplasm] + H+ [periplasm] → Biotin [cytosol] + H+ [cytosol]

67. L-Cysteinylglycine (Cys-Gly) transport via ABC system (periplasm)
   ATP [cytosol] + Cys Gly [periplasm] + H2O [cytosol] → ADP [cytosol] + Cys Gly [cytosol] + H+ [cytosol] + Phosphate [cytosol]
   Genes: dppA [SF3579] and dppB [SF3578] and dppC [SF3577] and dppD [SF3576] and dppF [SF3575]

68. Choline transport via ABC system (periplasm)
   ATP [cytosol] + Choline [periplasm] + H2O [cytosol] → ADP [cytosol] + Choline [cytosol] + H+ [cytosol] + Phosphate [cytosol]
   Genes: yehW [SF2213] and yehX [SF2214] and yehY [SF2215] and yehZ [SF2216]

69. Chitobiose transport via PEP:Pyr PTS (periplasm)
   N,N'-diacetylchitobiose [periplasm] + Phosphoenolpyruvate [cytosol] → Diacetylchitobiose-6-phosphate [cytosol] + Pyruvate [cytosol]
   Genes: ptsI [SF2471]

70. CO2 transporter via diffusion (periplasm)
   CO2 [periplasm] ⇌ CO2 [cytosol]
   Genes: none (spontaneous)

71. Deoxycytidine transport in via proton symport (periplasm)
   Deoxycytidine [periplasm] + H+ [periplasm] → Deoxycytidine [cytosol] + H+ [cytosol]
   Genes: nupC [SF2458] or nupG [SF2961]

72. Coprogen transport via ABC system (periplasm)
   ATP [cytosol] + Coprogen [periplasm] + H2O [cytosol] → ADP [cytosol] + Coprogen [cytosol] + H+ [cytosol] + Phosphate [cytosol]
   Genes: fhuB [SF0145] and fhuC [SF0143] and fhuD [SF0144]

73. 2-dehydro-3-deoxy-D-gluconate transport via proton symport, reversible (periplasm)
   2-Dehydro-3-deoxy-D-gluconate [periplasm] + H+ [periplasm] ⇌ 2-Dehydro-3-deoxy-D-gluconate [cytosol] + H+ [cytosol]
   Genes: kdgT [SF3986]

74. Deoxyguanosine transport in via proton symport (periplasm)
   Deoxyguanosine [periplasm] + H+ [periplasm] → Deoxyguanosine [cytosol] + H+ [cytosol]
   Genes: nupG [SF2961]

75. L-carnitine transport via ABC system (periplasm)
   ATP [cytosol] + L-Carnitine [periplasm] + H2O [cytosol] → ADP [cytosol] + L-Carnitine [cytosol] + H+ [cytosol] + Phosphate [cytosol]
   Genes: proV [SF2705] and proW [SF2706] and proX [SF2707]

76. L-carnitine outward transport (H+ antiport)
   L-Carnitine [periplasm] + H+ [periplasm] ⇌ L-Carnitine [cytosol] + H+ [cytosol]
   Genes: proP [SF4112]

77. Dihydroxyacetone transport via facilitated diffusion (periplasm)
   Dihydroxyacetone [periplasm] ⇌ Dihydroxyacetone [cytosol]

78. Carnitine/butyrobetaine antiporter (periplasm)
   L-Carnitine [periplasm] + Gamma-butyrobetaine [cytosol] → L-Carnitine [cytosol] + Gamma-butyrobetaine [periplasm]
   Genes: caiT [SF0037]

79. Crotonobetaine transport via ABC system (periplasm)
   ATP [cytosol] + Crotonobetaine [periplasm] + H2O [cytosol] → ADP [cytosol] + Crotonobetaine [cytosol] + H+ [cytosol] + Phosphate [cytosol]
   Genes: proV [SF2705] and proW [SF2706] and proX [SF2707]

80. Cronobetaine outward transport (H+ antiport)
   Crotonobetaine [periplasm] + H+ [periplasm] ⇌ Crotonobetaine [cytosol] + H+ [cytosol]
   Genes: proP [SF4112]

81. Dimethyl sulfoxide transport via diffusion (periplasm)
   Dimethyl sulfoxide [periplasm] ⇌ Dimethyl sulfoxide [cytosol]
   Genes: none (spontaneous)

82. Deoxyinosine transport in via proton symport (periplasm)
   Deoxyinosine [periplasm] + H+ [periplasm] → Deoxyinosine [cytosol] + H+ [cytosol]
   Genes: nupG [SF2961]

83. D-serine transport in via proton symport (periplasm)
   H+ [periplasm] + D-Serine [periplasm] → H+ [cytosol] + D-Serine [cytosol]
   Genes: cycA [SF4278]

84. D-cysteine uptake via ABC system (periplasm)
   ATP [cytosol] + D-Cysteine [periplasm] + H2O [cytosol] → ADP [cytosol] + D-Cysteine [cytosol] + H+ [cytosol] + Phosphate [cytosol]

85. Deoxyuridine transport in via proton symport (periplasm)
   Deoxyuridine [periplasm] + H+ [periplasm] → Deoxyuridine [cytosol] + H+ [cytosol]
   Genes: nupG [SF2961] or nupC [SF2458]

86. Ethanolamine transport in via proton symport
   Ethanolamine [periplasm] + H+ [periplasm] → Ethanolamine [cytosol] + H+ [cytosol]

87. Ethanesulfonate transport via ABC system (periplasm)
   ATP [cytosol] + Ethanesulfonate [periplasm] + H2O [cytosol] → ADP [cytosol] + Ethanesulfonate [cytosol] + H+ [cytosol] + Phosphate [cytosol]
   Genes: ycbO [SF0935] and ssuB [SF0930] and ssuC

88. Ethanol reversible transport via diffusion (periplasm)
   Ethanol [periplasm] ⇌ Ethanol [cytosol]
   Genes: none (spontaneous)

89. Fructose-6-phosphate transport via phosphate antiport (periplasm)
   D-Fructose 6-phosphate [periplasm] + 2 Phosphate [cytosol] → D-Fructose 6-phosphate [cytosol] + 2 Phosphate [periplasm]
   Genes: uhpT [SF3795]

90. Formaldehyde transport via diffusion (periplasm)
   Formaldehyde [periplasm] ⇌ Formaldehyde [cytosol]
   Genes: none (spontaneous)

91. Cytidine transport in via proton symport (periplasm)
   Cytidine [periplasm] + H+ [periplasm] → Cytidine [cytosol] + H+ [cytosol]
   Genes: nupC [SF2458] or nupG [SF2961]

92. Enterochelin transport (secretion)
   Enterochelin [cytosol] + H+ [periplasm] → Enterochelin [periplasm] + H+ [cytosol]
   Genes: ybdA [SF0505]

93. Fructoselysine transport via proton symport (periplasm)
   Fructoselysine [periplasm] + H+ [periplasm] → Fructoselysine [cytosol] + H+ [cytosol]
   Genes: frlA

94. D-fructuronate transport via proton symport, reversible (periplasm)
   D-Fructuronate [periplasm] + H+ [periplasm] ⇌ D-Fructuronate [cytosol] + H+ [cytosol]
   Genes: gntP [SF4199]

95. Fructose transport via PEP:Pyr PTS (f6p generating) (periplasm)
   D-Fructose [periplasm] + Phosphoenolpyruvate [cytosol] → D-Fructose 6-phosphate [cytosol] + Pyruvate [cytosol]
   Genes: manX [SF1411] and manY [SF1410] and manZ [SF1409] and ptsH [SF2470] and ptsI [SF2471]

96. D-fructose transport via PEP:Pyr PTS (periplasm)
   D-Fructose [periplasm] + Phosphoenolpyruvate [cytosol] → D-Fructose 1-phosphate [cytosol] + Pyruvate [cytosol]
   Genes: fruA [SF2252] and fruB [SF2254] and ptsH [SF2470] and ptsI [SF2471]

97. D-lactate transport via proton symport (periplasm)
   H+ [periplasm] + D-Lactate [periplasm] ⇌ H+ [cytosol] + D-Lactate [cytosol]
   Genes: lldP [SF3642] or yghK [SF3014]

98. L-fucose transport via proton symport (periplasm)
   L-Fucose [periplasm] + H+ [periplasm] ⇌ L-Fucose [cytosol] + H+ [cytosol]
   Genes: fucP [SF2815]

99. Fumarate transport via proton symport (2 H) (periplasm)
   Fumarate [periplasm] + 2 H+ [periplasm] → Fumarate [cytosol] + 2 H+ [cytosol]
   Genes: dctA [SF3560]

100. Fumarate transport via proton symport (3 H) (periplasm)
   Fumarate [periplasm] + 3 H+ [periplasm] → Fumarate [cytosol] + 3 H+ [cytosol]
   Genes: dcuA [SF4292] or dcuB [SF4100] or dcuC [SF0659]

101. Glucose-6-phosphate transport via phosphate antiport (periplasm)
   D-Glucose 6-phosphate [periplasm] + 2 Phosphate [cytosol] → D-Glucose 6-phosphate [cytosol] + 2 Phosphate [periplasm]
   Genes: uhpT [SF3795]

102. L-galactonate transport via proton symport (periplasm)
   L-Galactonate [periplasm] + H+ [periplasm] → L-Galactonate [cytosol] + H+ [cytosol]
   Genes: yjiZ [SF4387]

103. D-galactonate transport via proton symport (periplasm)
   D-Galactonate [periplasm] + H+ [periplasm] → D-Galactonate [cytosol] + H+ [cytosol]
   Genes: dgoT [SF3772]

104. D-galactarte transport via proton symport, reversible (periplasm)
   D-Galactarate [periplasm] + H+ [periplasm] ⇌ D-Galactarate [cytosol] + H+ [cytosol]
   Genes: SF2802 or yhaU [SF3164]

105. Galactitol transport via PEP:Pyr PTS (periplasm)
   Galactitol [periplasm] + Phosphoenolpyruvate [cytosol] → Galactitol 1-phosphate [cytosol] + Pyruvate [cytosol]
   Genes: gatA [SF2156] and gatB [SF2155] and gatC [SF2154] and ptsH [SF2470] and ptsI [SF2471]

106. D-galacturonate transport via proton symport, reversible (periplasm)
   D-Galacturonate [periplasm] + H+ [periplasm] ⇌ D-Galacturonate [cytosol] + H+ [cytosol]
   Genes: exuT [SF3133]

107. D-gluconate transport via proton symport, reversible (periplasm)
   D-Gluconate [periplasm] + H+ [periplasm] ⇌ D-Gluconate [cytosol] + H+ [cytosol]
   Genes: gntP [SF4199] or gntU [SF3458] or gntT [SF3438]

108. Deoxyadenosine transport in via proton symport (periplasm)
   Deoxyadenosine [periplasm] + H+ [periplasm] → Deoxyadenosine [cytosol] + H+ [cytosol]
   Genes: nupG [SF2961] or nupC [SF2458]

109. D-galactose transport via ABC system (periplasm), EC 3.6.3.17
   ATP [cytosol] + D-Galactose [periplasm] + H2O [cytosol] → ADP [cytosol] + D-Galactose [cytosol] + H+ [cytosol] + Phosphate [cytosol]
   Genes: (mglA [SF2234] and mglB [SF2235] and mglC [SF2233]) or (SF4260 and SF4263 and ytfR [SF4262] and ytfT [SF4261])

110. D-galactose transport in via proton symport (periplasm)
   D-Galactose [periplasm] + H+ [periplasm] → D-Galactose [cytosol] + H+ [cytosol]
   Genes: galP [SF2934]

111. D-Glucosamine 6-phosphate transport via phosphate antiport (periplasm)
   D-Glucosamine 6-phosphate [periplasm] + 2 Phosphate [cytosol] → D-Glucosamine 6-phosphate [cytosol] + 2 Phosphate [periplasm]
   Genes: uhpT [SF3795]

112. D-glucosamine transport via PEP:Pyr PTS (periplasm)
   D-Glucosamine [periplasm] + Phosphoenolpyruvate [cytosol] → D-Glucosamine 6-phosphate [cytosol] + Pyruvate [cytosol]
   Genes: manX [SF1411] and manY [SF1410] and manZ [SF1409] and ptsH [SF2470] and ptsI [SF2471]

113. D-glucarate transport via proton symport, reversible (periplasm)
   D-Glucarate [periplasm] + H+ [periplasm] ⇌ D-Glucarate [cytosol] + H+ [cytosol]
   Genes: yhaU [SF3164] or SF2802

114. D-glucuronate transport via proton symport, reversible (periplasm)
   D-Glucuronate [periplasm] + H+ [periplasm] ⇌ D-Glucuronate [cytosol] + H+ [cytosol]
   Genes: kdgT [SF3986] or exuT [SF3133]

115. D-glucose transport via ABC system (periplasm), EC 3.6.3.17
   ATP [cytosol] + D-Glucose [periplasm] + H2O [cytosol] → ADP [cytosol] + D-Glucose [cytosol] + H+ [cytosol] + Phosphate [cytosol]
   Genes: mglA [SF2234] and mglB [SF2235] and mglC [SF2233]

116. D-glucose transport via PEP:Pyr PTS (periplasm)
   D-Glucose [periplasm] + Phosphoenolpyruvate [cytosol] → D-Glucose 6-phosphate [cytosol] + Pyruvate [cytosol]
   Genes: (crr [SF2472] and malX [SF1645] and ptsH [SF2470] and ptsI [SF2471]) or (crr [SF2472] and ptsG [SF1105] and ptsH [SF2470] and ptsI [SF2471]) or (manX [SF1411] and manY [SF1410] and manZ [SF1409] and ptsH [SF2470] and ptsI [SF2471])

117. D-glucose transport in via proton symport (periplasm)
   D-Glucose [periplasm] + H+ [periplasm] → D-Glucose [cytosol] + H+ [cytosol]
   Genes: galP [SF2934]

118. L-glutamine transport via ABC system (periplasm), EC 3.6.3.21
   ATP [cytosol] + L-Glutamine [periplasm] + H2O [cytosol] → ADP [cytosol] + L-Glutamine [cytosol] + H+ [cytosol] + Phosphate [cytosol]
   Genes: glnH [SF0762] and glnP [SF0761] and glnQ [SF0760]

119. Glycolate transport via proton symport, reversible (periplasm)
   Glycolate [periplasm] + H+ [periplasm] ⇌ Glycolate [cytosol] + H+ [cytosol]
   Genes: lldP [SF3642] or yghK [SF3014]

120. Glycolate transport via sodium symport (periplasm)
   Glycolate [periplasm] + Sodium [periplasm] → Glycolate [cytosol] + Sodium [cytosol]
   Genes: actP [SF4127]

121. L-glutamate transport via ABC system (periplasm), EC 3.6.3.21
   ATP [cytosol] + L-Glutamate [periplasm] + H2O [cytosol] → ADP [cytosol] + L-Glutamate [cytosol] + H+ [cytosol] + Phosphate [cytosol]
   Genes: ybeJ [SF0626] and gltJ [SF0627] and gltK [SF0628] and gltL [SF0629]

122. 4-aminobutyrate/glutamate antiport (periplasm)
   4-Aminobutanoate [cytosol] + L-Glutamate [periplasm] ⇌ 4-Aminobutanoate [periplasm] + L-Glutamate [cytosol]
   Genes: xasA [SF1735]

123. 4-aminobutyrate transport in via proton symport (periplasm)
   4-Aminobutanoate [periplasm] + H+ [periplasm] → 4-Aminobutanoate [cytosol] + H+ [cytosol]
   Genes: SF2690

124. L-glutamate transport via proton symport, reversible (periplasm)
   L-Glutamate [periplasm] + H+ [periplasm] ⇌ L-Glutamate [cytosol] + H+ [cytosol]
   Genes: gltP [SF4137]

125. Glycerol transport via channel (periplasm)
   Glycerol [cytosol] ⇌ Glycerol [periplasm]
   Genes: SF4005 (can also be spontaneous)

126. Na+/glutamate symport (periplasm)
   L-Glutamate [periplasm] + Sodium [periplasm] → L-Glutamate [cytosol] + Sodium [cytosol]
   Genes: gltS [SF3693]

127. Glycine transport in via proton symport (periplasm)
   Glycine [periplasm] + H+ [periplasm] → Glycine [cytosol] + H+ [cytosol]
   Genes: cycA [SF4278]

128. Glycine transport in via proton symport (periplasm)
   Glycine [periplasm] + H+ [periplasm] ⇌ Glycine [cytosol] + H+ [cytosol]

129. Glyceraldehyde facilitated diffusion (periplasm)
   D-Glyceraldehyde [periplasm] ⇌ D-Glyceraldehyde [cytosol]
   Genes: SF4005

130. Glycine betaine transport via ABC system (periplasm)
   ATP [cytosol] + Glycine betaine [periplasm] + H2O [cytosol] → ADP [cytosol] + Glycine betaine [cytosol] + H+ [cytosol] + Phosphate [cytosol]
   Genes: yehW [SF2213] and yehX [SF2214] and yehY [SF2215] and yehZ [SF2216]

131. Glycine betaine transport via proton symport (periplasm)
   Glycine betaine [periplasm] + H+ [periplasm] → Glycine betaine [cytosol] + H+ [cytosol]
   Genes: proP [SF4112]

132. Glycerol-3-phosphate : phosphate antiporter (periplasm)
   Glycerol 3-phosphate [periplasm] + Phosphate [cytosol] → Glycerol 3-phosphate [cytosol] + Phosphate [periplasm]
   Genes: glpT [SF2322]

133. D-glycerate transport via proton symport, reversible (periplasm)
   (R)-Glycerate [periplasm] + H+ [periplasm] ⇌ (R)-Glycerate [cytosol] + H+ [cytosol]
   Genes: SF2802 or yhaU [SF3164]

134. H2O transport via diffusion (periplasm)
   H2O [periplasm] ⇌ H2O [cytosol]
   Genes: aqpZ [SF0832] (can also be spontaneous)

135. H2s transport (periplasm)
   Hydrogen sulfide [cytosol] → Hydrogen sulfide [periplasm]
   Genes: none (spontaneous)

136. Hydrogen transport diffusion (periplasm)
   Hydrogen [periplasm] ⇌ Hydrogen [cytosol]
   Genes: none (spontaneous)

137. Guanosine transport in via proton symport (periplasm)
   Guanosine [periplasm] + H+ [periplasm] → Guanosine [cytosol] + H+ [cytosol]
   Genes: nupG [SF2961]

138. D-alanine transport in via proton symport (periplasm)
   D-Alanine [periplasm] + H+ [periplasm] → D-Alanine [cytosol] + H+ [cytosol]
   Genes: cycA [SF4278]

139. Guanine transport in via proton symport (periplasm)
   Guanine [periplasm] + H+ [periplasm] → Guanine [cytosol] + H+ [cytosol]
   Genes: yicE [SF3694]

140. Guanine transport via diffusion (periplasm)
   Guanine [periplasm] ⇌ Guanine [cytosol]

141. L-histidine transport via ABC system (periplasm), EC 3.6.3.21
   ATP [cytosol] + H2O [cytosol] + L-Histidine [periplasm] → ADP [cytosol] + H+ [cytosol] + L-Histidine [cytosol] + Phosphate [cytosol]
   Genes: hisJ [SF2385] and hisM [SF2383] and hisP [SF2382] and hisQ [SF2384]

142. L-histidine reversible transport via proton symport (periplasm)
   H+ [periplasm] + L-Histidine [periplasm] ⇌ H+ [cytosol] + L-Histidine [cytosol]
   Genes: aroP [SF0109]

143. M-diaminopimelic acid ABC transport (periplasm)
   Meso-2,6-Diaminoheptanedioate [periplasm] + ATP [cytosol] + H2O [cytosol] → Meso-2,6-Diaminoheptanedioate [cytosol] + ADP [cytosol] + H+ [cytosol] + Phosphate [cytosol]

144. Hypoxanthine transport (periplasm)
   Hypoxanthine [periplasm] ⇌ Hypoxanthine [cytosol]

145. L-homoserineserine efflux via proton symport
   H+ [periplasm] + L-Homoserine [cytosol] → H+ [cytosol] + L-Homoserine [periplasm]
   Genes: ybiF [SF0764] or yigK [SF3902]

146. L-isoleucine transport via ABC system (periplasm)
   ATP [cytosol] + H2O [cytosol] + L-Isoleucine [periplasm] → ADP [cytosol] + H+ [cytosol] + L-Isoleucine [cytosol] + Phosphate [cytosol]
   Genes: livF [SF3472] and livG [SF3473] and livH [SF3475] and livJ [SF3478] and livM [SF3474]

147. L-isoleucine reversible transport via proton symport (periplasm)
   H+ [periplasm] + L-Isoleucine [periplasm] ⇌ H+ [cytosol] + L-Isoleucine [cytosol]
   Genes: brnQ [SF0338]

148. Indole transport via proton symport, reversible (periplasm)
   H+ [periplasm] + Indole [periplasm] ⇌ H+ [cytosol] + Indole [cytosol]
   Genes: mtr [SF3202]

149. L-lactate reversible transport via proton symport (periplasm)
   H+ [periplasm] + L-Lactate [periplasm] ⇌ H+ [cytosol] + L-Lactate [cytosol]
   Genes: lldP [SF3642] or yghK [SF3014]

150. Na+/myo-inositol symporter (periplasm)
   Myo-Inositol [periplasm] + Sodium [periplasm] → Myo-Inositol [cytosol] + Sodium [cytosol]
   Genes: yidK [SF3783]

151. L-alanyl-D-glutamate transport in via proton symport (periplasm)
   L-alanine-D-glutamate [periplasm] + H+ [periplasm] → L-alanine-D-glutamate [cytosol] + H+ [cytosol]
   Genes: tppB [SF1659] or dtpB or ybgH [SF0588]

152. Inosine transport in via proton symport (periplasm)
   H+ [periplasm] + Inosine [periplasm] → H+ [cytosol] + Inosine [cytosol]
   Genes: nupG [SF2961]

153. L-alanyl-L-glutamate transport in via proton symport (periplasm)
   L-alanine-L-glutamate [periplasm] + H+ [periplasm] → L-alanine-L-glutamate [cytosol] + H+ [cytosol]
   Genes: tppB [SF1659] or dtpB or ybgH [SF0588]

154. Lactose transport via proton aniport (periplasm)
   H+ [periplasm] + Lactose [cytosol] → H+ [cytosol] + Lactose [periplasm]
   Genes: yeiO [SF2255] or yabM [SF0065] or SF1566

155. L-leucine transport via ABC system (periplasm)
   ATP [cytosol] + H2O [cytosol] + L-Leucine [periplasm] → ADP [cytosol] + H+ [cytosol] + L-Leucine [cytosol] + Phosphate [cytosol]
   Genes: (livF [SF3472] and livG [SF3473] and livH [SF3475] and livJ [SF3478] and livM [SF3474]) or (livF [SF3472] and livG [SF3473] and livH [SF3475] and livK [SF3476] and livM [SF3474])

156. L-leucine reversible transport via proton symport (periplasm)
   H+ [periplasm] + L-Leucine [periplasm] ⇌ H+ [cytosol] + L-Leucine [cytosol]
   Genes: brnQ [SF0338]

157. Isethionate transport via ABC system (periplasm)
   ATP [cytosol] + H2O [cytosol] + Isethionic acid [periplasm] → ADP [cytosol] + H+ [cytosol] + Isethionic acid [cytosol] + Phosphate [cytosol]
   Genes: (tauA [SF0253] and tauB [SF0252] and tauC [SF0251]) or (ycbO [SF0935] and ssuB [SF0930] and ssuC)